Organism: Lactobacillus johnsonii (strain CNCM I-12250 / La1 / NCC 533)

Member: Glycerol-3-phosphate dehydrogenase [NAD(P)+], gene gpsA (LJ_0851), UniProt P61741, EC 1.1.1.94
  dihydroxyacetone phosphate + NADH + H(+) => sn-glycerol 3-phosphate + NAD(+) [RHEA:11092]
  dihydroxyacetone phosphate + NADPH + H(+) => sn-glycerol 3-phosphate + NADP(+) [RHEA:11096]
  Location: Cytoplasm
  Function: Catalyzes the reduction of the glycolytic intermediate dihydroxyacetone phosphate (DHAP) to sn-glycerol 3-phosphate (G3P), the key precursor for phospholipid synthesis.
  Evidence for the pathway: by sequence model

Pathway: glycerophospholipid metabolism (membrane lipid metabolism) in Lactobacillus johnsonii (strain CNCM I-12250 / La1 / NCC 533).
